Reaction: Cyanide + Terephthalaldehyde <-> (2S)-Hydroxy-(4-formylphenyl)acetonitrile (SABIO-RK)

Baliospermum montanum: (S)-hydroxynitrile lyase (EC 4.1.2.47), bmhnl (D1MX73). Source: S-selective hydroxynitrile lyase from a plant Baliospermum montanum: molecular characterization of recombinant enzyme (PMID 21352863).
  - Cyanide + Terephthalaldehyde => (2S)-Hydroxy-(4-formylphenyl)acetonitrile; tissue leaf; rate law Michaelis-Menten; recombinant; pH 4, 25 °C; Km(Terephthalaldehyde) 0.07 M, kcat/Km(Terephthalaldehyde) 260 M^-1 s^-1, kcat 18.2 s^-1, Vmax 0.000615 mol s^-1 g^-1